Sodium molybdate dihydrate (cpd30666) in ModelSEED biochemistry

Synonyms: Disodium molybdate dihydrate; Molybdic acid, disodium salt, dihydrate; Na2MoO4-2H2O; Na2MoO4.2H2O; Sodium molybdate(VI) dihydrate; sodium orthomolybdate dihydrate

MetaCyc CPD-19634

Formed in:
- Sodium molybdate dihydrate [inside] <=> Sodium molybdate dihydrate [outside] (rxn39123)